Likely pathogenic mutations restricted in the metastases affect DNA methylation and transcriptional repression signaling pathway
Whole-Exome Sequencing of Matched Primary and Metastatic Papillary Thyroid Cancer. Tariq Masoodi, et al. Thyroid.  January 2020;30(1):42-56. PMC6983753, F5

Likely pathogenic mutations restricted in the metastases affect DNA methylation and transcriptional repression signaling pathway. Figure demonstrating the mechanism of genes involved in DNA methylation and repression signaling. The asterisk indicates mutated genes restricted to metastasis in the CHD4 and RBBP7 genes of the NuRD complex and SIN3A of the Sin3 complex. Color images are available online.

Automatic matches of the figure's words to Homo sapiens gene names (unchecked): DNMT1, DNMT3B, DNMT3A, SAP130, CHD4, CHD3, SAP18, MTA1, SAP30, SIN3A, MBD2, MBD3, RBBP4, RBBP7, MTA2, ING2, MTA3
